1-octadecanoyl-2-(5Z,8Z,11Z,14Z-eicosatetraenoyl)-sn-glycero-3-phosphate + CTP + H(+) = 1-octadecanoyl-2-(5Z,8Z,11Z,14Z-eicosatetraenoyl)-sn-glycero-3-cytidine-5'-diphosphate + diphosphate
Rhea reaction RHEA:45648

Left side:
- 1-octadecanoyl-2-(5Z,8Z,11Z,14Z-eicosatetraenoyl)-sn-glycero-3-phosphate [1-stearoyl-2-arachidonoyl-sn-glycero-3-phosphate(2−)]: CHEBI:77091; formula C41H71O8P, charge -2; SMILES CCCCC/C=C\C/C=C\C/C=C\C/C=C\CCCC(=O)O[C@H](COC(=O)CCCCCCCCCCCCCCCCC)COP(=O)([O-])[O-]
- CTP [CTP(4−)]: CHEBI:37563; formula C9H12N3O14P3, charge -4; SMILES Nc1ccn([C@@H]2O[C@H](COP(=O)([O-])OP(=O)([O-])OP(=O)([O-])[O-])[C@@H](O)[C@H]2O)c(=O)n1
- H(+) [hydron]: CHEBI:15378; formula H, charge 1; SMILES [H+]
Right side:
- 1-octadecanoyl-2-(5Z,8Z,11Z,14Z-eicosatetraenoyl)-sn-glycero-3-cytidine-5'-diphosphate [CDP-1-stearoyl-2-arachidonoyl-sn-glycerol(2−)]: CHEBI:85349; formula C50H83N3O15P2, charge -2; SMILES CCCCC/C=C\C/C=C\C/C=C\C/C=C\CCCC(=O)O[C@H](COC(=O)CCCCCCCCCCCCCCCCC)COP(=O)([O-])OP(=O)([O-])OC[C@H]1O[C@@H](n2ccc(N)nc2=O)[C@H](O)[C@@H]1O
- diphosphate [diphosphate(3−)]: CHEBI:33019; formula HO7P2, charge -3; SMILES O=P([O-])([O-])OP(=O)([O-])O
Reaction SMILES (left to right): CCCCC/C=C\C/C=C\C/C=C\C/C=C\CCCC(=O)O[C@H](COC(=O)CCCCCCCCCCCCCCCCC)COP(=O)([O-])[O-].NC1=NC(=O)N([C@@H]2O[C@H](COP(=O)([O-])OP(=O)([O-])OP(=O)([O-])[O-])[C@@H](O)[C@H]2O)C=C1.[H+]>>CCCCC/C=C\C/C=C\C/C=C\C/C=C\CCCC(=O)O[C@H](COC(=O)CCCCCCCCCCCCCCCCC)COP(=O)([O-])OP(=O)([O-])OC[C@H]1O[C@@H](N2C=CC(N)=NC2=O)[C@H](O)[C@@H]1O.O=P([O-])([O-])OP(=O)([O-])O
Status: approved, chemically balanced.

Enzymes curated in Swiss-Prot (7 proteins, 4 organisms):
- Homo sapiens (Human): CDS2, Phosphatidate cytidylyltransferase 2 (O95674; physiological direction left-to-right; experimental; PMID:25375833); CDS1, Phosphatidate cytidylyltransferase 1 (Q92903; physiological direction left-to-right; experimental; PMID:25375833)
- Bos taurus (Bovine): CDS2, Phosphatidate cytidylyltransferase 2 (A0JNC1; physiological direction left-to-right; by similarity)
- Mus musculus (Mouse): Cds1, Phosphatidate cytidylyltransferase 1 (P98191; physiological direction left-to-right; by similarity); Cds2, Phosphatidate cytidylyltransferase 2 (Q99L43; physiological direction left-to-right; by similarity)
- Rattus norvegicus (Rat): Cds1, Phosphatidate cytidylyltransferase 1 (O35052; physiological direction left-to-right; by similarity); Cds2, Phosphatidate cytidylyltransferase 2 (Q91XU8; physiological direction left-to-right; by similarity)

Literature: PMID:25375833
